Interplay between HBP, mTOR, and AMPK signaling pathways
Signaling Pathways Involved in Nutrient Sensing Control in Cancer Stem Cells: An Overview. Martha Robles-Flores, et al. Front Endocrinol (Lausanne). 2021;12:627745. PMC8020906, F5

The interplay between HBP, mTOR, and AMPK signaling pathways. The HBP pathway senses glucose, glutamine, and nucleotide levels to produce UDP-GlcNAc, the primary metabolite for protein O-GlcNAcylation, via the enzyme OGT. GAFT1 and OGT suppress the AMPK activity, which is a master energy stress sensing enzyme. AMPK activated by phosphorylation favors the processes that produce ATP over the biosynthesis of molecules. Therefore, AMPK functions as a negative regulator of mTORC1, which induces translation and promotes cell growth when there are high levels of nutrients. Furthermore, AMPK activates TSC1/2, which ensures complete suppression of mTORC1 activity. Also, AMPK and mTORC1 pathways feedback take over the ULK1 activation, a protein necessary for the induction of autophagy. On the other hand, growth factors activate the AKT and MAPK kinase pathways, which convergence in the same way in the inactivation of the TSC1/2 complex, the negative regulators of mTORC1. On the other hand, the mTORC2 complex activity is controlled by glucose and acetate levels through acetyl-CoA, an intermediary metabolite in glycolysis, fatty acid catabolism, and the HBP pathways. mTORC2 also converges with the HBP pathway in the stimulation of GFAT1. In consequence, the interplay between these signaling pathways is involved in nutrient sensing as a means of regulating cell activity and growth and, more importantly, in reacting to changes in the microenvironment of the tumor. The arrows indicate: →, activation signals; ┴, inhibition signals.

Candidate Homo sapiens genes, from OCR of the figure and alias matching: PTEN, OGT, PDK1, TSC2, TSC1, RHEB, GYS1, GYS2, ULK1
